19 reactions in ModelSEED biochemistry, ordered through shared intermediates.

1. rxn01473 | geranyl-diphosphate diphosphate-lyase [cyclizing; (4S)-limonene-forming] | Geranyldiphosphate => PPi + Limonene | EC 4.2.3.16
2. rxn01787 | (-)-limonene,NADPH:oxygen oxidoreductase (3-hydroxylating) | NADPH + O2 + H+ + Limonene => H2O + NADP + (-)-trans-Isopiperitenol | EC 1.14.13.47
3. rxn02336 | (-)-trans-isopiperitenol:NAD+ oxidoreductase | NAD + (-)-trans-Isopiperitenol <=> NADH + H+ + Isopiperitenone | EC 1.1.1.223; dG'0 2.2 +/- 0.4 kcal/mol (eQuilibrator)
4. rxn14271 | (+)-cis-isopulegone:NADP+ oxidoreductase | NADPH + H+ + Isopiperitenone <=> NADP + (+)-cis-Isopulegone | EC 1.3.1.82; dG'0 1.3 +/- 0.7 kcal/mol (eQuilibrator)
5. rxn04280 | (+)-cis-Isopulegone isomerase | (+)-cis-Isopulegone => Pulegone | dG'0 -14.0 +/- 0.7 kcal/mol (eQuilibrator)
6. rxn14129 | (+)-pulegone,NADPH:oxygen oxidoreductase (9-hydroxylating) | NADPH + O2 + H+ + Pulegone => 2 H2O + NADP + (+)-Menthofuran | EC 1.14.13.104
7. rxn01566 | (-)-menthol:NADP+ oxidoreductase | NADP + L-Menthol <=> NADPH + H+ + l-Menthone | EC 1.1.1.207; dG'0 2.2 +/- 0.4 kcal/mol (eQuilibrator)
8. rxn04281 | (-)-menthone:NADP+ oxidoreductase | l-Menthone => 2 H+ + Pulegone | EC 1.3.1.81
9. rxn39715 | (-)-menthone:NADP+ oxidoreductase | NADPH + H+ + Pulegone <=> NADP + l-Menthone | dG'0 -1.4 +/- 0.7 kcal/mol (eQuilibrator)
10. rxn01850 | (+)-neomenthol:NADP+ oxidoreductase | NADP + (+)-Neomenthol <=> NADPH + H+ + l-Menthone | EC 1.1.1.208; dG'0 2.2 +/- 0.4 kcal/mol (eQuilibrator)
11. rxn04282 | (+)-Pulegone reductase | (+)-Isomenthone => 2 H+ + Pulegone | EC 1.3.1.81
12. rxn39716 | (+)-Pulegone reductase | NADPH + H+ + Pulegone <=> NADP + (+)-Isomenthone | EC 1.3.1.81; dG'0 -1.4 +/- 0.7 kcal/mol (eQuilibrator)
13. rxn24057 | RXN-5165.c | NADPH + H+ + (+)-Isomenthone <=> NADP + (+)-isomenthol | dG'0 -2.2 +/- 0.4 kcal/mol (eQuilibrator)
14. rxn19950 | (-)-trans-isopiperitenol:NAD+ oxidoreductase | NAD + (-)-trans-Isopiperitenol <=> NADH + H+ + (-)-Isopiperitenone | EC 1.1.1.223; dG'0 2.2 +/- 0.4 kcal/mol (eQuilibrator)
15. rxn39714 | (+)-cis-isopulegone:NADP+ oxidoreductase | NADPH + H+ + (-)-Isopiperitenone <=> NADP + (+)-cis-Isopulegone | EC 1.3.1.82; dG'0 1.3 +/- 0.7 kcal/mol (eQuilibrator)
16. rxn24056 | RXN-5162.c | NADP + H+ + (+)-cis-Isopulegone <=> NADPH + Pulegone | dG'0 -0.5 +/- 0.8 kcal/mol (eQuilibrator)
17. rxn44698 | unnamed reaction | O2 + Pulegone + Reduced flavin <=> 2 H2O + H+ + Flavin + (+)-Menthofuran | EC 1.14.14.143
18. rxn24058 | RXN-5166.c | NADPH + H+ + (+)-Isomenthone <=> NADP + (+)-neoisomenthol | dG'0 -2.2 +/- 0.4 kcal/mol (eQuilibrator)
19. rxn41897 | unnamed reaction | O2 + Limonene + Reduced flavin <=> H2O + H+ + (-)-trans-Isopiperitenol + Flavin | EC 1.14.14.99

These steps belong to the MetaCyc pathway menthol biosynthesis.
Classes: Monoterpenoid Biosynthesis; Terpenoid Biosynthesis; Secondary Metabolite Biosynthesis